Quinolinic Acid
Caenorhabditis elegans, Comparative Toxicogenomics Database, MeSH D017378

Quinolinic Acid results in increased expression of protein:
- gst-4, hsp-16.2, sod-3 (PMID 29702159)

Interactions in context:
- NMR-1 gene mutant form results in decreased susceptibility to Quinolinic Acid (PMID 29702159)

Effects on cell and tissue processes:
- Quinolinic Acid results in decreased mechanosensory behavior (PMID 29702159)
- NMR-1 gene mutant form inhibits the reaction [Quinolinic Acid results in increased negative regulation of locomotion involved in locomotory behavior] (PMID 29702159)
- Quinolinic Acid results in increased negative regulation of locomotion involved in locomotory behavior (PMID 29702159)
- NMR-1 gene mutant form inhibits the reaction [Quinolinic Acid results in increased negative regulation of pharyngeal pumping], in Pharynx (PMID 29702159)
- Quinolinic Acid results in increased negative regulation of pharyngeal pumping, in Pharynx (PMID 29702159)
- Quinolinic Acid results in increased positive regulation of neuron death, in Nervous System (PMID 29702159)
- Quinolinic Acid results in increased positive regulation of protein import into nucleus, in Cells (PMID 29702159)
- [Quinolinic Acid results in increased positive regulation of protein import into nucleus] which affects the localization of and results in increased activity of DAF-16 protein, in Cells (PMID 29702159)
- NMR-1 gene mutant form inhibits the reaction [Quinolinic Acid results in increased positive regulation of reactive oxygen species biosynthetic process], in Tissues (PMID 29702159)
- Quinolinic Acid results in increased positive regulation of reactive oxygen species biosynthetic process, in Tissues (PMID 29702159)
